Automatic matches of the figure's words to Homo sapiens gene names (unchecked): TPK1

Caption: Core components of the PKA pathway. In its inactive form, PKA exists as a tetramer of two regulatory subunits (Bcy1) and two catalytic subunits (Tpk1, Tpk2 or Tpk3). Binding of cAMP to Bcy1 leads to dissociation of the complex and activation of the catalytic subunits. Two main routes of activation of adenylate cyclase Cyr1 exist: via the G protein-coupled receptor Gpr1 and its G protein alpha subunit Gpa2 and via the small GTPases Ras1/2.
Paper: Interaction of TOR and PKA Signaling in S. cerevisiae. Michael Plank. Biomolecules. 2022 Feb;12(2):210. PMC8961621, F1
Pathway figure: Interaction of TOR and PKA Signaling in S. cerevisiae
